Pathway figure: Carotenoids biosynthetic pathways
Paper: Microbial Pigments: Major Groups and Industrial Applications. João Vitor de Oliveira Barreto, et al. Microorganisms. 2023 Dec;11(12). PMC10745774, F2

Caption: Schematic diagram of carotenoids biosynthetic pathways. DMAPP = dimethylallyl diphosphate; GGPP = geranylpyrophosphate; IPP = isopentenyl diphosphate; MVA = mevalonic acid; MEP = 2-C-methyl-D-erythritol-4-phosphate
